MS4A12 (Homo sapiens): relations recorded in Comparative Toxicogenomics Database

MS4A12 is affected by benzo[a]pyrene [PMID 27901495]; cadmium atom [PMID 24376830]; rotenone [PMID 29955902].